One subsystem of Cardiac mitochondrion model, a genome-scale metabolic model of Homo sapiens: 14 reactions.
The model file names no subsystems; reactions are grouped by the subsystem or pathway that their identifiers have in BiGG, VMH, KEGG or MetaCyc, so a group may be only a fragment of its pathway.

Boundary reactions, extracellular space, both ways: CO2; Coenzyme A; Fe2+; Glycine; H+; H2O; Phosphate.

Boundary reactions, extracellular space, enters the system: Glycerol; Glycerol 3-phosphate; O2.

Boundary reactions, extracellular space, closed by default: Hexadecanoate (n-C16:0); Octadecanoate (n-C18:0); Octadecenoate (n-C18:1).

Boundary reactions, extracellular space, leaves the system: Urea CH4N2O.

Subsystem: Exchange/demand reaction